cholanic acid
Homo sapiens, Comparative Toxicogenomics Database, MeSH C007036

Interactions in context:
- cholanic acid inhibits the reaction [EFNA1 protein binds to and results in increased phosphorylation of and results in increased activity of EPHA2 protein] (PMID 22529030)
- cholanic acid binds to and results in decreased activity of EPHA2 protein (PMID 22529030)
- cholanic acid binds to and results in increased activity of NR1H4 protein (PMID 15489543)
- cholanic acid binds to and results in increased activity of VDR protein (PMID 21291553)
- cholanic acid binds to and results in increased activity of VDR protein mutant form (PMID 21291553)
